MNXR149335: 6-O-(beta-D-xylopyranosyl)-beta-D-glucopyranoside 6-O-(beta-D-xylosyl)-beta-D-glucohydrolase

Reaction: a 6-O-(beta-D-xylopyranosyl)-beta-D-glucopyranoside + H2O = Alcohol + a 6-O-(beta-D-xylopyranosyl)-beta-D-glucopyranose
Not balanced or not checked.
Compounds:
- a 6-O-(beta-D-xylopyranosyl)-beta-D-glucopyranoside (MNXM7003; chebi:2220), C11H19O10*, charge 0, SMILES [*]O[C@@H]1O[C@H](CO[C@@H]2OC[C@@H](O)[C@H](O)[C@H]2O)[C@@H](O)[C@H](O)[C@H]1O
- H2O (WATER; mnx:WATER), H2O, charge 0, SMILES [H]O[H]
- Alcohol (MNXM730847; seedM:cpd00057), HO*, charge 0, SMILES [*]O[H]
- a 6-O-(beta-D-xylopyranosyl)-beta-D-glucopyranose (MNXM735231; chebi:16405), C11H20O10, charge 0, SMILES O[C@@H]1[C@@H](O)[C@H](O)O[C@H](CO[C@@H]2OC[C@@H](O)[C@H](O)[C@H]2O)[C@H]1O
EC numbers: 3.2.1.149 (beta-primeverosidase)

The same reaction in each source database:
- ModelSEED rxn04035 (6-O-(beta-D-xylopyranosyl)-beta-D-glucopyranoside 6-O-(beta-D-xylosyl)-beta-D-glucohydrolase; 6-O-(beta-D-xylopyranosyl)-beta-D-glucopyranoside; 6-O-(beta-D-xylosyl)-beta-D-glucohydrolase; R05788): H2O + beta-Primeveroside = Alcohol + beta-Primeverose
